Arabidopsis thaliana: enzymatic reactions outside pathways, EC 3.6

Source: AraCyc

Reactions:
- P1,P4-bis(5'-guanosyl) tetraphosphate + H2O => 2 H+ + GTP + GMP (EC 3.6.1.17; 3.6.1.17-RXN)
   enzyme: bis(5'-nucleosyl)-tetraphosphatase (asymmetrical), encoded by AT1G30110
- P1,P3-bis(5'-adenosyl) triphosphate + H2O <=> 2 H+ + AMP + ADP (EC 3.6.1.29; BIS5-ADENOSYL-TRIPHOSPHATASE-RXN)
   enzyme: adenylylsulfate sulfohydrolase, encoded by AT5G58240; evidence: PMID 18694747. Note: This enzyme has adenylylsulfohydrolase and adenosine 5'-monophosphoramidase activity in vitro [PMID 18694747].
- (2R)-CDP-glycerol + H2O => 2 H+ + sn-glycerol 3-phosphate + CMP (EC 3.6.1.16; CDP-GLYCEROL-PYROPHOSPHATASE-RXN)
   enzyme: CDP-glycerol diphosphatase, encoded by AT4G24730
- an ADP-sugar + H2O <=> AMP + an α-D-aldose 1-phosphate + 2 H+ (EC 3.6.1.21; ADPSUGPPHOSPHAT-RXN)
   enzyme: ADP-sugar diphosphatase, encoded by AT4G11980
- a nucleoside triphosphate + H2O => a nucleoside 5'-monophosphate + pyrophosphate + H+ (EC 3.6.1.9; NUCLEOTIDE-PYROPHOSPHATASE-RXN)
   enzyme: nucleotide diphosphatase, encoded by AT4G29690, AT4G29680, AT4G24890, AT5G50400, AT4G13720, AT2G22530, AT4G29710, AT4G29700, AT5G66550, AT2G25500
- CDP-choline + H2O => CMP + phosphocholine + 2 H+ (EC 3.6.1.53; RXN-9614)
   enzyme: ADP-ribose diphosphatase, encoded by NUDX2 (AT5G47650)
   enzyme: catalytic, encoded by NUDT10 (AT4G25434)
   enzyme: Mn(2+)-dependent ADP-ribose/CDP-alcohol diphosphatase, encoded by AT2G04440, AT2G04430, AT4G24730, AT5G47240
   enzyme: ADP-ribose hydrolase subunit, encoded by NUDT7 (AT4G12720.4)
   enzyme: NADH pyrophosphatase, encoded by AT2G04450; evidence: PMID 15878881, 20181750. Note: NUDX6 is a member of the family of Nudix (nucleoside diphosphate linked to some moiety X) family of hydrolases. Subcellular localization prediction proteins indicate that NUDX6 is a cytosolic protein [PMID 15878881]. In vitro assays originally highlighted the ability of this protein to act on ADP-ribose, but subsequent analyses of mutant plants indicated that NUDX6 plays a much more important role in regulating NADH levels and NADH/NAD+ ratios in Arabidopsis plants [PMID 20181750, 7829480]. NUDX6 also appears to be involved in salicylic acid-mediated plant signaling and defense responses and its transcripts are preferentially expressed in the leaves [PMID 20181750].
- H2O + a nucleoside triphosphate => phosphate + a nucleoside diphosphate + H+ (EC 3.6.1.15; NUCLEOSIDE-TRIPHOSPHATASE-RXN)
   enzyme: nucleoside-triphosphate phosphatase, encoded by AT5G66005
- H2O + FAD <=> 2 H+ + FMN + AMP (EC 3.6.1.18; FAD-PYROPHOSPHATASE-RXN)
   enzyme: FAD diphosphatase, encoded by AT5G03430, AT2G42070
- an adenosine-5'-diphospho-5'-(ribonucleotide)-[DNA] + H2O <=> AMP + a 5'-phospho-(ribonucleotide)-[DNA] + H+ (EC 3.6.1.71; RXN-17914)
   enzyme: Transcription factor bHLH140, encoded by AT5G01310; evidence: PMID 19896942. Note: APTX is capable of hydrolyzing APS to AMP in vitro [PMID 19896942]. It is interesting to note that this protein also has a predicted basic helix-loop-helix (bHLH) domain and a C2H2-type zinc finger often associated with transcription factors.
- ADP-D-ribose + H2O => AMP + D-ribofuranose 5-phosphate + 2 H+ (EC 3.6.1.13, 3.6.1.53; RXN0-1441)
   enzyme: ADP-ribose diphosphatase, encoded by NUDX2 (AT5G47650), NUDT10 (AT4G25434), AT2G04440, AT1G14860, AT1G73540, AT2G01670, AT2G04430, AT4G24730, AT5G47240, AT1G18300
   enzyme: ADP-ribose hydrolase, encoded by NUDT7 (AT4G12720.4)
   enzyme: FAD diphosphatase, encoded by AT2G42070
   enzyme: ADP-ribose pyrophosphohydrolase, encoded by AT2G04450; evidence: PMID 15878881, 20181750. Note: NUDX6 is a member of the family of Nudix (nucleoside diphosphate linked to some moiety X) family of hydrolases. Subcellular localization prediction proteins indicate that NUDX6 is a cytosolic protein [PMID 15878881]. In vitro assays originally highlighted the ability of this protein to act on ADP-ribose, but subsequent analyses of mutant plants indicated that NUDX6 plays a much more important role in regulating NADH levels and NADH/NAD+ ratios in Arabidopsis plants [PMID 20181750, 7829480]. NUDX6 also appears to be involved in salicylic acid-mediated plant signaling and defense responses and its transcripts are preferentially expressed in the leaves [PMID 20181750].
- adenosine 5'-phosphosulfate + H2O => 2 H+ + sulfate + AMP (EC 3.6.2.1; ADENYLYLSULFATASE-RXN)
   enzyme: adenylylsulfate sulfohydrolase, encoded by AT5G58240; evidence: PMID 18694747. Note: This enzyme has adenylylsulfohydrolase and adenosine 5'-monophosphoramidase activity in vitro [PMID 18694747].
   enzyme: adenylylsulfate sulfohydrolase, encoded by AT3G56490; located in peroxisome; evidence: PMID 19896942. Note: HINT1 is capable of hydrolyzing APS to AMP in vitro [PMID 19896942].
   enzyme: adenylylsulfatase, encoded by AT1G31160, AT5G01305
   enzyme: adenylylsulfate sulfohydrolase, encoded by AT5G01310; evidence: PMID 19896942. Note: APTX is capable of hydrolyzing APS to AMP in vitro [PMID 19896942]. It is interesting to note that this protein also has a predicted basic helix-loop-helix (bHLH) domain and a C2H2-type zinc finger often associated with transcription factors.
   enzyme: adenylysulfate sulfohydrolase, encoded by AT5G48545; located in peroxisome; evidence: PMID 19896942. Note: HINT3 is capable of hydrolyzing APS to AMP in vitro [PMID 19896942].
- H2O + ATP => H+ + pyrophosphate + AMP (EC 3.6.1.8; ATP-PYROPHOSPHATASE-RXN)
   enzyme: ATP diphosphatase, encoded by AT3G22880, AT1G79050, AT5G20850, AT1G07745, AT2G45280, AT2G28560, AT3G32920, AT2G19490, AT3G10140, AT5G57450
- XTP + H2O <=> H+ + XMP + pyrophosphate (EC 3.6.1.66; RXN0-1603)
   enzyme: XTP/dITP diphosphatase, encoded by AT4G13720
- coenzyme A + H2O => adenosine 3',5'-bisphosphate + 4'-phosphopantetheine + 2 H+ (EC 3.6.1.77; RXN-10811)
   enzyme: coenzyme A diphosphatase, encoded by AT1G28960, AT2G33980
   enzyme: CoA pyrophosphatase, encoded by AT5G45940
- ATP + H2O => ADP + phosphate + H+ (EC 3.6.1.15; ATPASE-RXN)
   enzyme: ATP phosphatase, encoded by PAP12 (AT2G27190.1)
   enzyme: nucleoside-triphosphate phosphatase, encoded by AT1G56050, AT1G30580
- GTP + H2O <=> GDP + phosphate (EC 3.6.5.1; RXN0-1021)
   enzyme: heterotrimeric G-protein GTPase, encoded by AT1G31930, AT1G20090, AT4G34390, AT3G05310, AT2G44690, AT5G27540, AT2G17800, AT5G09910, AT2G23460, AT1G75840, AT4G35950, AT3G51300, AT4G32630
   enzyme: acid phosphatase, encoded by AT5G24770
   enzyme: GTPase, encoded by AT4G33650, AT1G02280, AT3G54840, AT4G13350, AT5G64813, AT3G63150, AT5G42080, AT2G26300, AT4G35020
   enzyme: GTPase, encoded by AT3G47450; evidence: PMID 14526079, 17030145, 18801746. Note: This protein was originally believed to function as a nitric oxide synthase (AtNOS1) [PMID 14526079]. However, later work has shown that this enzyme functions as a GTPase [PMID 18801746]. Further investigation will be required to understand NO biosynthesis in Arabidopsis. NO deficient plants show inhibited plant growth, less fertility, abnormal stomatal movement and changed hormone signaling indicating the vital role of this enzyme [PMID 14526079]. However, other groups could not find NOS activity in Arabidopsis suggesting that further research is needed [PMID 17030145].
- a nucleoside triphosphate + 2 H2O => a nucleoside 5'-monophosphate + 2 phosphate + 2 H+ (EC 3.6.1.5; RXN-14024)
   enzyme: Apyrase 2, encoded by APY2 (AT5G18280)
   enzyme: apyrase, encoded by AT2G02970, AT4G19180, AT1G14240, AT1G14250, AT1G14230
   enzyme: Apyrase 1, encoded by AT3G04080
- dITP + H2O <=> H+ + dIMP + pyrophosphate (EC 3.6.1.66; RXN0-1602)
   enzyme: XTP/dITP diphosphatase, encoded by AT4G13720
- a membrane compartment + ATP + H2O => 2 membrane compartment + ADP + phosphate + H+ (EC 3.6.4.6; 3.6.4.6-RXN)
   enzyme: vesicle-fusing ATPase, encoded by AT4G02480, AT4G24710, AT2G34560, AT4G04180, AT1G05910, AT1G02890, AT2G29680, ATCG01280, AT3G09840, AT3G53230, AT1G08270, ATCG00860, AT3G15120, AT3G01610, AT1G04730, AT5G03340, AT5G15250, AT2G27600, AT4G15570
   enzyme: Vesicle-fusing ATPase, encoded by AT4G04910
- a protein [in] + ATP [in] + H2O [in] => a protein [out] + ADP [in] + phosphate [in] + H+ [in] (EC 3.6.4.7; 3.6.4.7-RXN)
   enzyme: peroxisome-assembly ATPase, encoded by AT1G03000, AT1G73170, AT5G08470, AT5G47040, AT3G56690
- H2O + a pyrophosphate-containing inositol phosphate => phosphate + a myo-inositol-polyphosphate (EC 3.6.1.52; 3.6.1.52-RXN)
   enzyme: diphosphoinositol-polyphosphate diphosphatase, encoded by AT5G16480, AT3G12600, AT1G05000, AT2G32960, AT4G03960, AT3G02800
- P1,P6-bis(5'-adenosyl) hexaphosphate + H2O => H+ + adenosine pentaphosphate + AMP (EC 3.6.1.60; RXN-10967)
   enzyme: Nudix hydrolase 26, chloroplastic, encoded by AT3G10620
   enzyme: diadenosine hexaphosphate hydrolase (AMP-forming), encoded by AT1G12880
   enzyme: bis(5'-nucleosyl)-tetraphosphatase (asymmetrical), encoded by AT5G06340
   enzyme: bis(5'-adenosyl)-pentaphosphatase, encoded by AT3G26690
- H2O + triphosphate => pyrophosphate + phosphate + H+ (EC 3.6.1.25; TRIPHOSPHATASE-RXN)
   enzyme: triphosphatase, encoded by AT2G11890
- NADH + H2O <=> AMP + reduced β-nicotinamide D-ribonucleotide + 2 H+ (EC 3.6.1.22; RXN0-4401)
   enzyme: ADP-ribose diphosphatase, encoded by NUDX2 (AT5G47650)
   enzyme: 8-oxo-dGTP pyrophosphohydrolase, encoded by AT1G68760; evidence: PMID 17804481, 12399474. Note: NUDX1 is a member of the nudix (NUcleotide DIphosphates linked to some moiety X) family of hydrolases. Although it was originally thought to act as an NADH pyrophosphatase based on assays performed in the presence of 5 mM Mn2+, subsequent analyses executed in the presence of Mg2+ indicate that in vivo this enzyme is may be bi-functional and active against 8-oxo-(d)GTP and dihydroneopterin triphosphate [PMID 15878881, 17804481, 15611104]. 8-oxo-(d)GTP can be formed spontaneously in the cell by reactive oxygen species. It can then be mis-incorporated into DNA or RNA and cause errors in DNA replication and transcription. Organisms, from bacteria to humans, therefore have enzymes like NUDX1 that can cleave the diphosphate group from these oxidized nucleotides and prevent them from being added to nascent DNA and RNA strands [PMID 17804481]. NUDX1 also has similarity to a bacterial enzyme involved in folate synthase that acts on DHNTP. NUDX1 can catalyze the formation of DHNP from this compound, but kinetic analyses of the enzyme demonstrate that it prefers 8-oxo-(d)GTP and other nucleoside triphosphates to NUDX1 may form a dimer under native conditions [PMID 12399474]. It has a kcat / Km of 1.0 x 10^4 s^-1 M^-1 [PMID 12399474].
   enzyme: catalytic, encoded by NUDT10 (AT4G25434)
   enzyme: NAD(+) diphosphatase, encoded by AT2G04440, AT1G28960, AT1G14860, AT1G73540, AT2G01670, AT5G20070, AT2G33980, AT2G04430, AT5G47240, AT1G18300
   enzyme: ADP-ribose hydrolase subunit, encoded by NUDT7 (AT4G12720.4)
   enzyme: NAD++diphosphatase, encoded by AT5G45940
   enzyme: NADH pyrophosphatase, encoded by AT2G04450; evidence: PMID 15878881, 20181750. Note: NUDX6 is a member of the family of Nudix (nucleoside diphosphate linked to some moiety X) family of hydrolases. Subcellular localization prediction proteins indicate that NUDX6 is a cytosolic protein [PMID 15878881]. In vitro assays originally highlighted the ability of this protein to act on ADP-ribose, but subsequent analyses of mutant plants indicated that NUDX6 plays a much more important role in regulating NADH levels and NADH/NAD+ ratios in Arabidopsis plants [PMID 20181750, 7829480]. NUDX6 also appears to be involved in salicylic acid-mediated plant signaling and defense responses and its transcripts are preferentially expressed in the leaves [PMID 20181750].
- ITP + H2O => H+ + IMP + pyrophosphate (EC 3.6.1.66, 3.6.1.9; RXN0-6382)
   enzyme: XTP/dITP diphosphatase, encoded by AT4G13720
- P1,P5-bis(5'-adenosyl) pentaphosphate + H2O => H+ + adenosine tetraphosphate + AMP (EC 3.6.1.60; RXN-10774)
   enzyme: bis(5'-adenosyl)-pentaphosphatase, encoded by AT3G10620, AT5G06340, AT3G26690
   enzyme: diadenosine hexaphosphate hydrolase (AMP-forming), encoded by AT1G12880
- an adenosine-5'-diphospho-5'-[DNA] + H2O <=> AMP + a 5'-phospho-[DNA] + H+ (EC 3.6.1.71; RXN-17913)
   enzyme: Transcription factor bHLH140, encoded by AT5G01310; evidence: PMID 19896942. Note: APTX is capable of hydrolyzing APS to AMP in vitro [PMID 19896942]. It is interesting to note that this protein also has a predicted basic helix-loop-helix (bHLH) domain and a C2H2-type zinc finger often associated with transcription factors.
- a UDP-sugar + H2O => UMP + an α-D-aldose 1-phosphate + 2 H+ (EC 3.6.1.45; UDPSUGARHYDRO-RXN)
   enzyme: UDP-sugar diphosphatase, encoded by AT3G46200
